GAL10 (SGD:S000000223)
GO-CAM causal activity model. Organism: Saccharomyces cerevisiae S288C.

Annotated activities:
- GAL10 has UDP-glucose 4-epimerase activity [PMID 14764091]
- GAL10 has aldose 1-epimerase activity [PMID 14764091]
- GAL10 acts in beta-D-galactose catabolic process via UDP-galactose, Leloir pathway [PMID 14158615]
Other statements:
- GAL10 (located in cytosol) [PMID 14764091]